Organism: Staphylococcus aureus (strain Newman)

Sub-pathway: L-glutamate from L-proline
Step 2 of 2: 1-pyrroline-5-carboxylate dehydrogenase, gene rocA (NWMN_2454), UniProt A6QK44, EC 1.2.1.88
  L-glutamate 5-semialdehyde + NAD(+) + H2O = L-glutamate + NADH + 2 H(+) [RHEA:30235]
  Evidence for the pathway: by sequence model

Pathway: L-proline degradation into L-glutamate (amino-acid degradation) in Staphylococcus aureus (strain Newman).
